Caption: A proposed model for dual Ci signaling pathways in Chlorella sp. ArM0029B. In Chlorella sp. ArM0029B, expression of CCM genes is suppressed by high concentration of intracellular Ci mostly derived from the acetate assimilatory pathway. Under this photoheterotrophic growth conditions, bicarbonate sensing and signaling pathway (blue line) are not operating. When high concentration of is exogenously provided, this bicarbonate pathway becomes active. Constitutive operation of CCM machinery observed in CAC1 mutant implicates that CAC1 suppresses Ci signaling pathway to the CCM genes (red line). Failure of high exogenous CO2 in CCM activation implicates the presence of membranous CO2 transporter that allows CO2 entry fast enough not to be hydrated by external CAHs. Thus, dual signaling pathways for external bicarbonate and internal Ci to the CCM apparatus are probably present in Chlorella sp. ArM0029B. CAH, carbonic anhydrase; Ci, inorganic carbon; LCI, low CO2 inducible protein.
Paper: Elevated Inorganic Carbon Concentrating Mechanism Confers Tolerance to High Light in an Arctic Chlorella sp. ArM0029B. Kwon Hwangbo, et al. Front Plant Sci. 2018;9:590. PMC5949578, F8
Pathway figure: A proposed model for dual Ci signaling pathways in Chlorella sp
